# Lamotrigine (JAN/USP/INN)
KEGG drug D00354
Also called: Lamictal (TN)

Properties
* Formula: C9H7Cl2N5
* Exact mass: 255.0079
* Mol weight: 256.09

Efficacy
* Anti-bipolar disorder, Anticonvulsant, Antiepileptic

Diseases
* Lennox-Gastaut syndrome
* Bipolar disorder

Targets
* SCN1A
* SCN2A
* SCN3A
* SCN4A
* SCN5A
* SCN8A
* SCN9A
* SCN10A
* SCN11A

Pathways of the targets
* Dopaminergic synapse (hsa04728)

Metabolism
* Enzyme: UGT1A4

Class
* Neuropsychiatric agent
* DG03199  Antiepileptic agent
* Metabolizing enzyme substrate
* DG02924  UGT substrate
* DG03182  UGT1A4 substrate

Products
* LAMOTRIGINE (A-S Medication Solutions), LAMOTRIGINE (A-S Medication Solutions), LAMOTRIGINE (A-S Medication Solutions), LAMOTRIGINE (A-S Medication Solutions), LAMOTRIGINE (Actavis Pharma), LAMOTRIGINE (Advagen Pharma Limited), LAMOTRIGINE (Advanced Rx Pharmacy of Tennessee), LAMOTRIGINE (Ajanta Pharma USA), LAMOTRIGINE (Alembic Pharmaceuticals Limited), LAMOTRIGINE (Alembic Pharmaceuticals Limited), LAMOTRIGINE (Alembic Pharmaceuticals Limited), LAMOTRIGINE (Alembic Pharmaceuticals), LAMOTRIGINE (Alembic Pharmaceuticals), LAMOTRIGINE (Alembic Pharmaceuticals), LAMOTRIGINE (American Health Packaging), LAMOTRIGINE (American Health Packaging), LAMOTRIGINE (Amneal Pharmaceuticals LLC), LAMOTRIGINE (Amneal Pharmaceuticals of New York LLC), LAMOTRIGINE (Amneal Pharmaceuticals of New York LLC), LAMOTRIGINE (Ascend Laboratories), LAMOTRIGINE (Asclemed USA), LAMOTRIGINE (Aurobindo Pharma Limited), LAMOTRIGINE (Aurobindo Pharma Limited), LAMOTRIGINE (AvKARE), LAMOTRIGINE (AvKARE), LAMOTRIGINE (Bryant Ranch Prepack), LAMOTRIGINE (Bryant Ranch Prepack), LAMOTRIGINE (Bryant Ranch Prepack), LAMOTRIGINE (Bryant Ranch Prepack), LAMOTRIGINE (Bryant Ranch Prepack), LAMOTRIGINE (Bryant Ranch Prepack), LAMOTRIGINE (Bryant Ranch Prepack), LAMOTRIGINE (Bryant Ranch Prepack), LAMOTRIGINE (Bryant Ranch Prepack), LAMOTRIGINE (Bryant Ranch Prepack), LAMOTRIGINE (Camber Pharmaceuticals), LAMOTRIGINE (Cardinal Health 107), LAMOTRIGINE (Cardinal Health 107), LAMOTRIGINE (Cipla USA), LAMOTRIGINE (Coupler LLC), LAMOTRIGINE (DIRECT RX), LAMOTRIGINE (Dr. Reddy's Laboratories), LAMOTRIGINE (Dr.Reddy's Laboratories Limited), LAMOTRIGINE (Dr.Reddy's Laboratories Limited), LAMOTRIGINE (Dr.Reddy's Laboratories Limited), LAMOTRIGINE (Endo USA), LAMOTRIGINE (Glenmark Pharmaceuticals), LAMOTRIGINE (Jubilant Cadista Pharmacuticals), LAMOTRIGINE (Major Pharmaceuticals), LAMOTRIGINE (NCS HealthCare of KY), LAMOTRIGINE (Nordic Pharma), LAMOTRIGINE (NorthStar Rx LLC), LAMOTRIGINE (Northstar Rx LLC.), LAMOTRIGINE (Northwind Pharmaceuticals), LAMOTRIGINE (Northwind Pharmaceuticals), LAMOTRIGINE (Northwind Pharmaceuticals), LAMOTRIGINE (NuCare Pharmaceuticals), LAMOTRIGINE (NuCare Pharmaceuticals), LAMOTRIGINE (OWP Pharmaceuticals), LAMOTRIGINE (PD-Rx Pharmaceuticals), LAMOTRIGINE (PD-Rx Pharmaceuticals), LAMOTRIGINE (PD-Rx Pharmaceuticals), LAMOTRIGINE (Preferred Pharmaceuticals), LAMOTRIGINE (Preferred Pharmaceuticals), LAMOTRIGINE (Preferred Pharmaceuticals), LAMOTRIGINE (Proficient Rx LP), LAMOTRIGINE (Proficient Rx LP), LAMOTRIGINE (Proficient Rx LP), LAMOTRIGINE (Proficient Rx LP), LAMOTRIGINE (Proficient Rx LP), LAMOTRIGINE (Proficient Rx LP), LAMOTRIGINE (Quallent Pharmaceuticals Health LLC), LAMOTRIGINE (REMEDYREPACK), LAMOTRIGINE (REMEDYREPACK), LAMOTRIGINE (REMEDYREPACK), LAMOTRIGINE (REMEDYREPACK), LAMOTRIGINE (REMEDYREPACK), LAMOTRIGINE (REMEDYREPACK), LAMOTRIGINE (REMEDYREPACK), LAMOTRIGINE (REMEDYREPACK), LAMOTRIGINE (REMEDYREPACK), LAMOTRIGINE (REMEDYREPACK), LAMOTRIGINE (REMEDYREPACK), LAMOTRIGINE (Rising Pharma Holdings), LAMOTRIGINE (ST. MARY'S MEDICAL PARK PHARMACY), LAMOTRIGINE (ScieGen Pharmaceuticals), LAMOTRIGINE (Taro Pharmaceuticals U.S.A.), LAMOTRIGINE (Torrent Pharmaceuticals Limited), LAMOTRIGINE (Torrent Pharmaceuticals Limited), LAMOTRIGINE (Unichem Pharmaceuticals (USA)), LAMOTRIGINE (Yiling Pharmaceutical), LAMOTRIGINE (Zydus Lifesciences Limited), LAMOTRIGINE (Zydus Lifesciences Limited), LAMOTRIGINE (Zydus Pharmaceuticals USA), LAMOTRIGINE (Zydus Pharmaceuticals USA), LAMOTRIGINE ER (Direct_Rx), LAMOTRIGINE ER (Direct_rx), LAMOTRIGINE EXTENDED RELEASE (Endo USA), SUBVENITE (OWP Pharmaceuticals)

Classification
* Anatomical Therapeutic Chemical (ATC) classification > N NERVOUS SYSTEM > N03 ANTIEPILEPTICS > N03A ANTIEPILEPTICS > N03AX Other antiepileptics > N03AX09 Lamotrigine
* USP drug classification > Anticonvulsants > Anticonvulsants, Other > Lamotrigine
* USP drug classification > Bipolar Agents > Mood Stabilizers > Lamotrigine
* Therapeutic category of drugs in Japan > 1  Agents affecting nervous system and sensory organs > 11  Agents affecting central nervous system > 113  Antiepileptics > 1139  Others
* Therapeutic category of drugs in Japan > 1  Agents affecting nervous system and sensory organs > 11  Agents affecting central nervous system > 117  Psychotropics > 1179  Others
* Drug groups > Neuropsychiatric agent > DG03199  Antiepileptic agent
* Drug groups > Metabolizing enzyme substrate > DG02924  UGT substrate > DG03182  UGT1A4 substrate
* Drug classes > Neuropsychiatric agent > DG03199  Antiepileptic agent
* Target-based classification of drugs > Ion channels > Voltage-gated ion channels > Sodium channels > SCN1A
* Target-based classification of drugs > Ion channels > Voltage-gated ion channels > Sodium channels > SCN2A
* Target-based classification of drugs > Ion channels > Voltage-gated ion channels > Sodium channels > SCN3A
* Target-based classification of drugs > Ion channels > Voltage-gated ion channels > Sodium channels > SCN4A
* Target-based classification of drugs > Ion channels > Voltage-gated ion channels > Sodium channels > SCN5A
* Target-based classification of drugs > Ion channels > Voltage-gated ion channels > Sodium channels > SCN8A
* Target-based classification of drugs > Ion channels > Voltage-gated ion channels > Sodium channels > SCN9A
* Target-based classification of drugs > Ion channels > Voltage-gated ion channels > Sodium channels > SCN10A
* Target-based classification of drugs > Ion channels > Voltage-gated ion channels > Sodium channels > SCN11A
* New drug approvals in Japan [br08318.html] > Drugs with new active ingredients
* Drug metabolizing enzymes and transporters [br08309.html] > Drug metabolizing enzymes

Comment
* Therapeutic category: 1139 1179
* ATC code: N03AX09
* Product: D00354<JP/US>

Cross-references
* CAS: 84057-84-1
* PubChem: 7847420
* PDB-CCD: IYJ[PDBj]
* LigandBox: D00354
* NIKKAJI: J25.814H
